Deiodinase 2 inhibition leading to increased mortality via reduced posterior swim bladder inflation
Adverse outcome pathway 155, AOP-Wiki. Short name: DIO2i posterior swim bladder
OECD status: WPHA/WNT Endorsed

Abstract:
This AOP describes the sequence of events leading from deiodinase inhibition to increased mortality via reduced posterior swim bladder inflation. Disruption of the thyroid hormone system is increasingly being recognized as an important toxicity pathway that can cause many adverse outcomes, including developmental abnormalities. Three types of iodothyronine deiodinases (DIO1-3) have been described in vertebrates that activate or inactivate THs and are therefore important mediators of thyroid hormone (TH) action. Type II deiodinase (DIO2) has thyroxine (T4) as a preferred substrate and is mostly important for converting T4 to the more biologically active triiodothyronine (T3). Inhibition of DIO2 therefore reduces T3 levels. As in amphibians, the transition between the different developmental phases in fish, including maturation and inflation of the swim bladder, is mediated by THs (Brown et al., 1988; Liu and Chan, 2002). The swim bladder is a gas-filled organ that typically consists of two chambers (Robertson et al., 2007). The posterior chamber inflates during early development in the embryonic phase, while the anterior chamber inflates during late development in the larval phase. This AOP describes how DIO2 inhibition results in reduced T3 levels, which prohibit normal inflation of the posterior chamber of the swim bladder in the embryonic phase. The posterior chamber is important for regulating buoyancy and thus for swimming performance (Robertson et al., 2007). Reduced swimming performance reduces chances of survival due to a decreased ability to forage and avoid predators. The final adverse outcome is a decrease of the population growth rate. Since many AOPs eventually lead to this more general adverse outcome at the population level, the more specific and informative adverse outcome at the organismal level, increased mortality, is used in the AOP title. Support for this AOP is mainly based on chemical exposures in zebrafish and fathead minnows (Jomaa et al., 2014; Cavallin et al., 2017; Stinckens et al., 2018) and on knockdown/knockout and TH supplementation studies in zebrafish embryos where the DIO2 gene is inactivated (Walpita et al., 2009, 2010; Heijlen et al., 2014; Bagci et al., 2015; Houbrechts et al., 2016).
This AOP is part of a larger AOP network describing how decreased synthesis and/or decreased biological activation of THs leads to incomplete or improper inflation of the swim bladder, leading to reduced swimming performance, increased mortality and decreased population trajectory (Knapen et al., 2018; Knapen et al., 2020; Villeneuve et al., 2018).Other than the difference in deiodinase (DIO) isoform, the current AOP is identical to the corresponding AOP leading from DIO1 inhibition to increased mortality via posterior swim bladder inflation (https://aopwiki.org/aops/157). The overall importance of DIO1 versus DIO2 in fish is not exactly clear. DIO2 inhibitors are often also inhibitors of DIO1 (Stinckens et al. 2018). In the ToxCast DIO2 inhibition single concentration assay, 304 out of 1820 chemicals were positive and 177 of these were also positive for DIO1 inhibition (viewed on 5/7/2022). This complicates the distinction between the relative contribution of DIO1 and DIO2 inhibition to reduced swim bladder inflation. The current state of the art suggests that DIO2 is more important than DIO1 in regulating swim bladder inflation (Stinckens et al., 2018). Therefore the current AOP may be of higher biological relevance compared to AOP 157.

Events in order:
1. Molecular initiating event: Inhibition, Deiodinase 2 [molecular level]
2. Key event: Decreased, Triiodothyronine (T3) [tissue level]
3. Key event: Reduced, Posterior swim bladder inflation [organ level]
4. Key event: Reduced, Swimming performance [individual level]
5. Adverse outcome: Increased Mortality [population level]
6. Adverse outcome: Decrease, Population growth rate [population level]

Causal links:
- Inhibition, Deiodinase 2 leads to Decreased, Triiodothyronine (T3) (adjacent, evidence moderate, quantitative understanding low)
- Decreased, Triiodothyronine (T3) leads to Reduced, Posterior swim bladder inflation (adjacent, evidence moderate, quantitative understanding low)
- Reduced, Posterior swim bladder inflation leads to Reduced, Swimming performance (adjacent, evidence moderate, quantitative understanding low)
- Reduced, Swimming performance leads to Increased Mortality (adjacent, evidence moderate, quantitative understanding low)
- Increased Mortality leads to Decrease, Population growth rate (adjacent, evidence moderate, quantitative understanding moderate)
- Inhibition, Deiodinase 2 leads to Reduced, Posterior swim bladder inflation (non-adjacent, evidence moderate, quantitative understanding low)
- Reduced, Posterior swim bladder inflation leads to Increased Mortality (non-adjacent, evidence high, quantitative understanding low)

Prototypical stressors: iopanoic acid (CAS 96-83-3)

Taxa (evidence): fathead minnow (high), zebrafish (high)
Life stages: Embryo (high)
Sex: Unspecific (moderate)

Background:
The larger AOP network describing the effect of deiodinase and thyroperoxidase inhibition on swim bladder inflation consists of 5 AOPs:
- Deiodinase 2 inhibition leading to increased mortality via reduced posterior swim bladder inflation: https://aopwiki.org/aops/155
- Deiodinase 2 inhibition leading to increased mortality via reduced anterior swim bladder inflation: https://aopwiki.org/aops/156
- Deiodinase 1 inhibition leading to increased mortality via reduced posterior swim bladder inflation : https://aopwiki.org/aops/157
- Deiodinase 1 inhibition leading to increased mortality via reduced anterior swim bladder inflation : https://aopwiki.org/aops/158
- Thyroperoxidase inhibition leading to increased mortality via reduced anterior swim bladder inflation: https://aopwiki.org/aops/159
The development of these AOPs was mainly based on a series of dedicated experiments (using a set of reference chemicals as prototypical stressors) in zebrafish and fathead minnow that form the core of the empirical evidence. Specific literature searches were used to add evidence from other studies, mainly in zebrafish and fathead minnow. No systematic review approach was applied.

Evidence for chemical initiation (Inhibition, Deiodinase 2):
Olker et al. (2019) identified 20 DIO2-specific inhibitors using a human recombinant DIO2 enzyme (e.g., tetramethrin, elzasonan). Another typical inhibitor of DIO2 (and DIO1 and 3) is iopanoic acid (IOP), which acts as a substrate of all three DIO isoforms (Renko et al., 2015). In fact, many compounds inhibit all three DIO isoforms. Olker et al. (2019) identified 93 compounds that inhibit DIOs 1, 2 and 3.

Regulatory relevance (Increased Mortality):
Increased mortality is one of the most common regulatory assessment endpoints, along with reduced growth and reduced reproduction.

Regulatory relevance (Decrease, Population growth rate):
Maintenance of sustainable fish and wildlife populations (i.e., adequate to ensure long-term delivery of valued ecosystem services) is a widely accepted regulatory goal upon which risk assessments and risk management decisions are based.

Overall assessment:
The attached document includes:
- Support for biological plausibility of KERs
- Support for essentiality of KEs
- Empirical support for KERs
- Dose and temporal concordance table covering the larger AOP network
Overall, the weight of evidence for the sequence of key events laid out in the AOP is moderate to high. Nonetheless, the exact underlying mechanism of TH disruption leading to impaired swim bladder inflation is not exactly understood.

Domain of applicability:
Life stage: The current AOP is only applicable to early embryonic development, which is the period where the posterior swim bladder chamber inflates. In all life stages, the conversion of T4 into more biologically active T3 is essential. Inhibition of DIO2 therefore impacts swim bladder inflation in both early and late (https://aopwiki.org/aops/156) developmental life stages.
Taxonomic: Organogenesis of the swim bladder begins with an evagination from the gut. In physostomous fish, a connection between the swim bladder and the gut is retained. In physoclystous fish, once initial inflation by gulping atmospheric air at the water surface has occurred, the swim bladder is closed off from the digestive tract and swim bladder volume is regulated by gas secretion into the swim bladder (Woolley and Qin, 2010). This AOP is currently mainly based on experimental evidence from studies on zebrafish and fathead minnows, physostomous fish with a two-chambered swim bladder. Knowledge could be expanded to physoclistous fish, such as the Japanese rice fish or medaka (Oryzias latipes) that has a single chambered swim bladder that inflates during early development.
Sex: All key events in this AOP are plausibly applicable to both sexes. Sex differences are not often investigated in tests using early life stages of fish. In medaka, sex can be morphologically distinguished as soon as 10 days post fertilization. Females appear more susceptible to thyroid‐induced swim bladder dysfunction compared with males (Godfrey et al., 2019). In zebrafish and fathead minnow, it is currently unclear whether sex-related differences are important in determining the magnitude of the changes of the sequence of events along this AOP. Sex differences are typically not investigated in tests using early life stages of fish and it is currently unclear whether sex-related differences are important in this AOP. Different fish species have different sex determination and differentiation strategies. Zebrafish do not have identifiable heteromorphic sex chromosomes and sex is determined by multiple genes and influenced by the environment (Nagabhushana and Mishra, 2016). Zebrafish are undifferentiated gonochorists since both sexes initially develop an immature ovary (Maack and Segner, 2003). Immature ovary development progresses until approximately the onset of the third week. Later, in female fish immature ovaries continue to develop further, while male fish undergo transformation of ovaries into testes. Final transformation into testes varies among male individuals, however finishes usually around 6 weeks post fertilization. Since the posterior chamber inflates around 5 days post fertilization in zebrafish, when sex differentiation has not started yet, sex differences are expected to play a minor role in the current AOP. Fathead minnow gonad differentiation also occurs during larval development. Fathead minnows utilize a XY sex determination strategy and markers can be used to genotype sex in life stages where the sex is not yet clearly defined morphologically (Olmstead et al., 2011). Ovarian differentiation starts at 10 dph followed by rapid development (Van Aerle et al., 2004). At 25 dph germ cells of all stages up to the primary oocytes stage were present and at 120 dph, vitellogenic oocytes were present. The germ cells (spermatogonia) of the developing testes only entered meiosis around 90–120 dph. Mature testes with spermatozoa are present around 150 dph. Since the posterior chamber inflates around 6 days post fertilization (1 dph) in fathead minnows, sex differences are expected to play a minor role in the current AOP.

Essentiality of the key events:
Overall, the support for essentiality of the KEs is high since there is direct evidence from specifically designed experimental studies illustrating essentiality for several of the important KEs in the AOP. This includes ample evidence from knockdown studies in zebrafish that use targeted perturbation of key events and show downstream effects, and evidence from both chemical exposure with TH supplementation and knockdown with TH supplementation showing that blocking a KE prevents downstream KEs from occurring.

Weight of evidence:
Biological plausibility: see Table. Overall, the weight of evidence for the biological plausibility of the KERs in the AOP is moderate since there is empirical support for an association between the sets of KEs and the KERs are plausible based on analogy to accepted biological relationships, but scientific understanding is not completely established.
Empirical support: see Table. Overall, the empirical support for the KERs in the AOP is moderate since dependent changes in sets of KEs following exposure to several specific stressors has been demonstrated, with limited evidence for dose and temporal concordance and some uncertainties.

Quantitative considerations:
Data to support the quantitative understanding of this AOP is currently lacking.

Potential applications:
A growing number of environmental pollutants are known to adversely affect the thyroid hormone system, and major gaps have been identified in the tools available for the identification, and the hazard and risk assessment of these thyroid hormone disrupting chemicals. Villeneuve et al. (2014) discussed the relevance of swim bladder inflation as a potential key event and endpoint of interest in fish tests. Knapen et al. (2020) provide an example of how the adverse outcome pathway (AOP) framework and associated data generation can address current testing challenges in the context of fish early-life stage tests, and fish tests in general. While the AOP is only applicable to fish, some of the upstream KEs are relevant across vertebrates. The taxonomic domain of applicability call of the KEs can be found on the respective pages. A suite of assays covering all the essential biological processes involved in the underlying toxicological pathways can be implemented in a tiered screening and testing approach for thyroid hormone disruption in fish, using the levels of assessment of the OECD’s Conceptual Framework for the Testing and Assessment of Endocrine Disrupting Chemicals as a guide. Specifically, for this AOP, deiodinase inhibition can be assessed using an in chemico assay, measurements of T3 levels could be added to the Fish Embryo Acute Toxicity (FET) test (OECD TG 236) ,the Fish Early Life Stage Toxicity (FELS) Test (OECD TG210) and the Fish Sexual Development Test (FSDT) (OECD TG 234), and assessments of posterior chamber inflation and swimming performance could be added to the FELS Test and FSDT.
Thyroid hormone system disruption causes multiple unspecific effects. Addition of TH measurements could aid in increasing the diagnostic capacity of a battery of endpoints since they are specific to the TH system. A battery of endpoints would ideally include the MIE, the AO and TH levels as the causal link. It is also in this philosophy that TH measurements are currently being considered as one of the endpoints in project 2.64 of the OECD TG work plan, “Inclusion of thyroid endpoints in OECD fish Test Guidelines”. While T3 measurements showed low levels of variation and were highly predictive of downstream effects in dedicated experiments to support this AOP, more variability may be present in other studies. Because of the rapid development in fish, it is important to compare T3 levels within specific developmental stages. For example, clear changes in T3 levels have been observed in zebrafish at 14, 21 and 32 dpf (Stinckens et al., 2020) and in fathead minnows at 4, 6, 10, 14, 18 and 21 dpf (Nelson et al., 2016; Cavallin et al., 2017) using liquid chromatography tandem mass spectrometry (LC−MS/MS).

References:
Bagci, E., Heijlen, M., Vergauwen, L., Hagenaars, A., Houbrechts, A.M., Esguerra, C.V., Blust, R., Darras, V.M., Knapen, D., 2015. Deiodinase knockdown during early zebrafish development affects growth, development, energy metabolism, motility and phototransduction. PLOS One 10, e0123285.
Brown, C.L., Doroshov, S.I., Nunez, J.M., Hadley, C., Vaneenennaam, J., Nishioka, R.S., Bern, H.A., 1988. MATERNAL TRIIODOTHYRONINE INJECTIONS CAUSE INCREASES IN SWIMBLADDER INFLATION AND SURVIVAL RATES IN LARVAL STRIPED BASS, MORONE-SAXATILIS. Journal of Experimental Zoology 248, 168-176.
Cavallin, J.E., Ankley, G.T., Blackwell, B.R., Blanksma, C.A., Fay, K.A., Jensen, K.M., Kahl, M.D., Knapen, D., Kosian, P.A., Poole, S.T., Randolph, E.C., Schroeder, A.L., Vergauwen, L., Villeneuve, D.L., 2017. Impaired swim bladder inflation in early life stage fathead minnows exposed to a deiodinase inhibitor, iopanoic acid. Environmental Toxicology and Chemistry 36, 2942-2952.
Heijlen, M., Houbrechts, A., Bagci, E., Van Herck, S., Kersseboom, S., Esguerra, C., Blust, R., Visser, T., Knapen, D., Darras, V., 2014. Knockdown of type 3 iodothyronine deiodinase severely perturbs both embryonic and early larval development in zebrafish. Endocrinology 155, 1547-1559.
Houbrechts, A.M., Delarue, J., Gabriels, I.J., Sourbron, J., Darras, V.M., 2016. Permanent Deiodinase Type 2 Deficiency Strongly Perturbs Zebrafish Development, Growth, and Fertility. Endocrinology 157, 3668-3681.
Jomaa, B., Hermsen, S.A.B., Kessels, M.Y., van den Berg, J.H.J., Peijnenburg, A.A.C.M., Aarts, J.M.M.J.G., Piersma, A.H., Rietjens, I.M.C.M., 2014. Developmental Toxicity of Thyroid-Active Compounds in a Zebrafish Embryotoxicity Test. Altex-Alternatives to Animal Experimentation 31, 303-317.
Knapen, D., Angrish, M.M., Fortin, M.C., Katsiadaki, I., Leonard, M., Margiotta-Casaluci, L., Munn, S., O'Brien, J.M., Pollesch, N., Smith, L.C., Zhang, X.W., Villeneuve, D.L., 2018. Adverse outcome pathway networks I: Development and applications. Environmental Toxicology and Chemistry 37, 1723-1733.
Knapen, D., Stinckens, E., Cavallin, J.E., Ankley, G.T., Holbech, H., Villeneuve, D.L., Vergauwen, L., 2020. Toward an AOP Network-Based Tiered Testing Strategy for the Assessment of Thyroid Hormone Disruption. Environmental Science & Technology 54, 8491-8499.
Liu, Y.W., Chan, W.K., 2002. Thyroid hormones are important for embryonic to larval transitory phase in zebrafish. Differentiation 70, 36-45.
Maack, G., Segner, H., 2003. Morphological development of the gonads in zebrafish. Journal of Fish Biology 62, 895-906.
Robertson, G.N., McGee, C.A.S., Dumbarton, T.C., Croll, R.P., Smith, F.M., 2007. Development of the swimbladder and its innervation in the zebrafish, Danio rerio. Journal of Morphology 268, 967-985.
Stinckens, E., Vergauwen, L., Ankley, G.T., Blust, R., Darras, V.M., Villeneuve, D.L., Witters, H., Volz, D.C., Knapen, D., 2018. An AOP-based alternative testing strategy to predict the impact of thyroid hormone disruption on swim bladder inflation in zebrafish. Aquatic Toxicology 200, 1-12.
Villeneuve, D., Angrish, M., Fortin, M., Katsiadaki, I., Leonard, M., Margiotta-Casaluci, L., Munn, S., O'Brien, J., Pollesch, N., Smith, L., Zhang, X., Knapen, D., 2018. Adverse Outcome Pathway Networks II: Network Analytics. Environ Toxicol Chem doi: 10.1002/etc.4124.
Villeneuve, D., Volz, D.C., Embry, M.R., Ankley, G.T., Belanger, S.E., Leonard, M., Schirmer, K., Tanguay, R., Truong, L., Wehmas, L., 2014. Investigating alternatives to the fish early-life stage test: a strategy for discovering and annotating adverse outcome pathways for early fish development. Environmental Toxicology and Chemistry 33, 158-169.
Walpita, C.N., Crawford, A.D., Janssens, E.D., Van der Geyten, S., Darras, V.M., 2009. Type 2 iodothyronine deiodinase is essential for thyroid hormone-dependent embryonic development and pigmentation in zebrafish. Endocrinology 150, 530-539.
Walpita, C.N., Crawford, A.D., Darras, V.M., 2010. Combined antisense knockdown of type 1 and type 2 iodothyronine deiodinases disrupts embryonic development in zebrafish (Danio rerio). Gen Comp Endocrinol 166, 134-141.
Woolley, L.D., Qin, J.G., 2010. Swimbladder inflation and its implication to the culture of marine finfish larvae. Reviews in Aquaculture 2, 181-190.